Pathway figure: Th17 cells produce a pro‐osteoclastogenic effect
Paper: Microbial osteoporosis: The interplay between the gut microbiota and bones via host metabolism and immunity. Lishan Li, et al. Microbiologyopen. 2019 Aug;8(8):e00810. PMC6692530, F4

Caption: (a) Th17 cells produce a pro‐osteoclastogenic effect. SFB influenced the expression of antimicrobial proteins RegIIIg participating in Th17 cell polarization; SFB induced Th17 cell differentiation by intestinal epithelial cells production of serum amyloid A that might affect DC cytokine; Th17 cell differentiation depended on MHCII‐dependent antigen presentation of SFB antigens by intestinal dendritic cells; Bacteroides fragilis prevented the differentiation of Th17 cells by polysaccharide A. (b) Tregs regulated the formation of osteoclast. Treg cell differentiation was induced by short‐chain fatty acids, leading to epigenetic changes to stabilize the program; Clostridium genus provided bacterial antigens and a TGF‐b‐rich environment, resulting in the expansion of systemic Tregs. (c). NLRs bind to bacterial peptides and attract receptor interaction protein (RIP2), stimulating the NF‐kB signaling pathway, which can induce osteoclastogenesis through chemokines and cytokines
